Regulon: MetJ regulon
Organism: Shewanella sp MR-4
Source: RegPrecise 3
Regulator type: Transcription factor
Regulation mode: repressor
Size: 14 genes in 12 operons
Method: comparative genomics reconstruction; positions are relative to the first gene's start codon
Biological process: Methionine biosynthesis; Methionine metabolism
Effector: S-adenosylmethionine
Regulator family: MetJ
Regulator locus tag: Shewmr4_3440
Regulog: MetJ - Shewanellaceae

Regulated operons:
- metF. Sites: GGACATAT-(0)-AGACGTCC at -101 (score 6.4); AGACGTCC-(0)-AAACGTCC at -93 (score 6.8). Genes: metF (Shewmr4_3437): 5,10-methylenetetrahydrofolate reductase (EC 1.5.1.20).
- COG3126-metA. Sites: AGGCGTAT-(0)-AGACATCC at -48 (score 6.2); AGACATCC-(0)-AGAAGTCT at -40 (score 6.7). Genes: COG3126 (Shewmr4_2599): Lipoprotein-related protein; metA (Shewmr4_2598): Homoserine O-succinyltransferase (EC 2.3.1.46).
- metB-metL. Sites: AGACGTCT-(0)-AAACGTCT at -94 (score 7.3); AGACGTCC-(0)-AGACATCT at -39 (score 7.2). Genes: metB (Shewmr4_3439): Cystathionine gamma-synthase (EC 2.5.1.48); metL (Shewmr4_3438): Aspartokinase (EC 2.7.2.4) / Homoserine dehydrogenase (EC 1.1.1.3).
- metE. Sites: AAACTTCT-(0)-AGACGTCC at -126 (score 6.6); AGACGTCC-(0)-AGACGCCC at -118 (score 6.5). Genes: metE (Shewmr4_3299): 5-methyltetrahydropteroyltriglutamate--homocysteine methyltransferase (EC 2.1.1.14).
- metK. Site: AGCCGTCT-(0)-AGATGTAG at -59 (score 5.8). Genes: metK (Shewmr4_0772): S-adenosylmethionine synthetase (EC 2.5.1.6).
- metY. Sites: AAACATTT-(0)-AGACTTCT at -160 (score 6.2); AGACTTCT-(0)-AGATGTCC at -152 (score 6.6). Genes: metY (Shewmr4_0928): O-acetylhomoserine sulfhydrylase (EC 2.5.1.49) / O-succinylhomoserine sulfhydrylase (EC 2.5.1.48).
- metR. Sites: GGGCGTCT-(0)-GGACGTCT at -97 (score 6.3); GGACGTCT-(0)-AGAAGTTT at -89 (score 6.4). Genes: metR (Shewmr4_3300): Homocysteine-responsive transcriptional regulator of methionine metabolism, LysR family.
- metH. Sites: GGACGTCT-(0)-ATACGTAT at -118 (score 6.3); ATACGTAT-(0)-AAATGTCC at -110 (score 5.7). Genes: metH (Shewmr4_0838): 5-methyltetrahydrofolate--homocysteine methyltransferase (EC 2.1.1.13).
- metJ. Sites: AGATGTCT-(0)-GGACGTCT at -181 (score 7); GGACGTCT-(0)-AAATGTAC at -173 (score 6); AGGCGTTA-(0)-AGACGTTT at -134 (score 5.6); AGACGTTT-(0)-AGACGTCT at -126 (score 7.3); AGACGTCT-(0)-AAACATAA at -118 (score 6.1). Genes: metJ (Shewmr4_3440): S-adenosylmethionine-responsive transcriptional repressor MetJ.
- msrA. Site: AGCCATCT-(0)-AGACTTCT at -29 (score 6.5). Genes: msrA (Shewmr4_2030): Peptide methionine sulfoxide reductase MsrA (EC 1.8.4.11).
- metT. Sites: AAACATCT-(0)-AGACGTCT at -152 (score 7.1); AGACGTCT-(0)-AGATTGAC at -144 (score 5.6). Genes: metT (Shewmr4_0919): Methionine transporter MetT, NhaC antiporter family.
- btuB. Site: ATCCGTAT-(0)-AGACGTCT at -431 (score 6.2). Genes: btuB (Shewmr4_3302): TonB-dependent outer membrane transporter for vitamin B12.
